EC 2.2.1.12: 3-acetyloctanal synthase

Reaction catalysed:
- (2E)-octenal + pyruvate + H(+) = (S)-3-acetyloctanal + CO2
Comments:
- The enzyme, characterized from the bacterium Serratia marcescens, participates in the biosynthesis of the antibiotic prodigiosin.
- The enzyme decarboxylates pyruvate, followed by attack of the resulting two-carbon fragment on (E)-oct-2-enal, resulting in a Stetter reaction.
- In vitro the enzyme can act on a number of alpha,beta-unsaturated carbonyl compounds, including aldehydes and ketones, and can catalyze both 1-2 and 1-4 carboligations depending on the substrate.
Class: Transferases (EC 2.-.-.-) > Transferring aldehyde or ketonic groups (EC 2.2.-.-) > Transketolases and transaldolases (EC 2.2.1.-)
Rhea reactions: (2E)-octenal + pyruvate + H(+) = (S)-3-acetyloctanal + CO2 (RHEA:42832)
Cofactors recorded on its proteins: thiamine diphosphate (2)
Pathways recorded on its proteins:
- Antibiotic biosynthesis; prodigiosin biosynthesis (2)

Swiss-Prot proteins (2 in 2 organisms):
- Prodigiosinella confusarubida (Serratia sp. (strain ATCC 39006)): pigD (Q5W268)
- Serratia marcescens: pigD (Q5W251)
